Pathway: gluconeogenesis
Organism: Blochmanniella pennsylvanica (strain BPEN)

Class: Carbohydrate biosynthesis

Member: Glucose-6-phosphate isomerase, gene pgi (BPEN_656), UniProt Q491V0, EC 5.3.1.9
  alpha-D-glucose 6-phosphate = beta-D-fructose 6-phosphate [RHEA:11816]
  Location: Cytoplasm
  Evidence for the pathway: by sequence model
Member: Triosephosphate isomerase, gene tpiA (BPEN_623), UniProt Q491Y3, EC 5.3.1.1
  D-glyceraldehyde 3-phosphate = dihydroxyacetone phosphate [RHEA:18585]
  Location: Cytoplasm
  Function: Involved in the gluconeogenesis. Catalyzes stereospecifically the conversion of dihydroxyacetone phosphate (DHAP) to D-glyceraldehyde-3-phosphate (G3P).
  Evidence for the pathway: by sequence model
